Saccharomyces cerevisiae S288C: enzymatic reactions outside pathways, EC 1.2

Source: YeastPathways

Reactions:
- L-2-aminoadipate [cytosol] + ATP [cytosol] + NADPH [cytosol] + H+ [cytosol] => (S)-2-amino-6-oxohexanoate [cytosol] + AMP [cytosol] + diphosphate [cytosol] + NADP+ [cytosol] (EC 1.2.1.95; RXN-16756)
   enzyme: L-2-aminoadipate reductase, encoded by LYS2 (YBR115C); cofactors: 4'-phosphopantetheine; evidence: experimental, PMID 10320345
- 4-hydroxybenzaldehyde + NAD+ + H2O => 4-hydroxybenzoate + NADH + 2 H+ (EC 1.2.1.64; HYDROXYBENZALDEHYDE-OXIDATION-NAD-RXN)
   enzyme: 4-hydroxybenzaldehyde dehydrogenase, encoded by HFD1 (YMR110C); evidence: experimental, PMID 27693056
- acetaldehyde + NADP+ + H2O => acetate + NADPH + 2 H+ (EC 1.2.1.4; RXN0-3962)
   enzyme: acetaldehyde:NADP+ oxidoreductase, encoded by ALD6 (YPL061W); evidence: experimental, PMID 9392076, 12586697
- 3-aminopropanal + NAD(P)+ + H2O => β-alanine + NAD(P)H + 2 H+ (EC 1.2.1.8; RXN-6382)
   enzyme: 3-aminopropanal:NAD(P)+ oxidoreductase, encoded by ALD3 (YMR169C), ALD2 (YMR170C); evidence: experimental
- 2-hydroxyhexadecanal + NAD+ + H2O => (R)-2-hydroxyhexadecanoate + NADH + 2 H+ (EC 1.2.1.3; RXN-20649)
   enzyme: aldehyde dehydrogenase (NAD(+)), encoded by ALD2 (YMR170C), ALD3 (YMR169C)
   enzyme: 2-hydroxyhexadecanal dehydrogenase, encoded by HFD1 (YMR110C); evidence: experimental, PMID 30530523
- D-glyceraldehyde 3-phosphate + NADP+ + H2O => 2 H+ + 3-phospho-D-glycerate + NADPH (EC 1.2.1.9; 1.2.1.9-RXN)
   enzyme: glyceraldehyde 3-phosphate dehydrogenase, encoded by TDH2 (YJR009C)
   enzyme: glyceraldehyde-3-phosphate dehydrogenase, encoded by TDH1 (YJL052W), TDH3 (YGR192C)
- palmitaldehyde + NAD+ + H2O => palmitate + NADH + 2 H+ (EC 1.2.1.3; RXN-16655)
   enzyme: aldehyde dehydrogenase (NAD(+)), encoded by ALD2 (YMR170C), ALD3 (YMR169C)
